Ccl2 (MGI:MGI:98259)
Organism: Mus musculus
Type: Gene Ontology causal activity model

Annotated activities:
- Ccl2 has G protein-coupled receptor binding [PMID 9366570]
- Ccl2 has cytokine activity [PMID 23395675]
- Ccl2 acts causally upstream of or within response to bacterium [PMID 23012479]
- Ccl2 acts causally upstream of or within response to wounding [PMID 19404405]
- Ccl2 has protein binding; input Ccr1 [PMID 8631787]
Other statements:
- Ccl2 (located in extracellular region (part of serum)) [PMID 19139201]
- Ccl2 (located in extracellular region) [PMID 23892723]